di-n-butyltin
Mus musculus, Comparative Toxicogenomics Database, MeSH C056189

Di-n-butyltin results in increased expression of mRNA:
- Cidec, Fabp4, Lpl, Pparg, Rxra (PMID 29787037)
- Cybb, Il6, Nos2, Tnf (PMID 24631921)

Di-n-butyltin results in increased secretion of protein:
- Il6 (PMID 24631921)

Interactions in context:
- AKT1 protein affects the reaction [di-n-butyltin results in increased expression of IL6 mRNA] (PMID 24631921)
- AKT1 protein affects the reaction [di-n-butyltin results in increased expression of IL6 protein] (PMID 24631921)
- T 0070907 inhibits the reaction [di-n-butyltin results in increased expression of CIDEC mRNA] (PMID 29787037)
- T 0070907 inhibits the reaction [di-n-butyltin results in increased expression of FABP4 mRNA] (PMID 29787037)
- 1,2-bis(2-aminophenoxy)ethane N,N,N',N'-tetraacetic acid acetoxymethyl ester inhibits the reaction [di-n-butyltin results in increased expression of IL6 mRNA] (PMID 24631921)
- 1-(6-((3-methoxyestra-1,3,5(10)-trien-17-yl)amino)hexyl)-1H-pyrrole-2,5-dione inhibits the reaction [di-n-butyltin results in increased expression of IL6 mRNA] (PMID 24631921)
- 1-(6-((3-methoxyestra-1,3,5(10)-trien-17-yl)amino)hexyl)-1H-pyrrole-2,5-dione inhibits the reaction [di-n-butyltin results in increased expression of IL6 protein] (PMID 24631921)
- 2-(2-amino-3-methoxyphenyl)-4H-1-benzopyran-4-one inhibits the reaction [di-n-butyltin results in increased expression of IL6 mRNA] (PMID 24631921)
- 2-(2-amino-3-methoxyphenyl)-4H-1-benzopyran-4-one inhibits the reaction [di-n-butyltin results in increased expression of IL6 protein] (PMID 24631921)
- 2-(4-morpholinyl)-8-phenyl-4H-1-benzopyran-4-one inhibits the reaction [di-n-butyltin results in increased expression of IL6 mRNA] (PMID 24631921)
- 2-(4-morpholinyl)-8-phenyl-4H-1-benzopyran-4-one inhibits the reaction [di-n-butyltin results in increased expression of IL6 protein] (PMID 24631921)
- 4-(4-fluorophenyl)-2-(4-hydroxyphenyl)-5-(4-pyridyl)imidazole inhibits the reaction [di-n-butyltin results in increased expression of IL6 mRNA] (PMID 24631921)
- 4-(4-fluorophenyl)-2-(4-hydroxyphenyl)-5-(4-pyridyl)imidazole inhibits the reaction [di-n-butyltin results in increased expression of IL6 protein] (PMID 24631921)
- acetovanillone inhibits the reaction [di-n-butyltin results in increased expression of IL6 mRNA] (PMID 24631921)
- acetovanillone inhibits the reaction [di-n-butyltin results in increased expression of IL6 protein] (PMID 24631921)
- bisindolylmaleimide I inhibits the reaction [di-n-butyltin results in increased expression of IL6 mRNA] (PMID 24631921)
- bisindolylmaleimide I inhibits the reaction [di-n-butyltin results in increased expression of IL6 protein] (PMID 24631921)
- pyrazolanthrone inhibits the reaction [di-n-butyltin results in increased expression of IL6 mRNA] (PMID 24631921)
- pyrazolanthrone inhibits the reaction [di-n-butyltin results in increased expression of IL6 protein] (PMID 24631921)
- Resveratrol analog inhibits the reaction [di-n-butyltin results in increased expression of IL6 mRNA] (PMID 24631921)
- Resveratrol analog inhibits the reaction [di-n-butyltin results in increased expression of IL6 protein] (PMID 24631921)
- Wortmannin inhibits the reaction [di-n-butyltin results in increased expression of IL6 mRNA] (PMID 24631921)
- Wortmannin inhibits the reaction [di-n-butyltin results in increased expression of IL6 protein] (PMID 24631921)
- [Dietary Fats co-treated with di-n-butyltin] results in increased expression of LEP protein (PMID 29787037)
- T 0070907 inhibits the reaction [di-n-butyltin results in increased expression of LPL mRNA] (PMID 29787037)
- 1,2-bis(2-aminophenoxy)ethane N,N,N',N'-tetraacetic acid acetoxymethyl ester inhibits the reaction [di-n-butyltin results in increased expression of NOS2 mRNA] (PMID 24631921)
- di-n-butyltin results in increased phosphorylation of and affects the localization of RELA protein (PMID 24631921)
- Resveratrol analog inhibits the reaction [di-n-butyltin results in increased phosphorylation of and affects the localization of RELA protein] (PMID 24631921)

Effects on cell and tissue processes:
- di-n-butyltin results in decreased ATP biosynthetic process, in Microglia, Cell Line (PMID 24631921)
- di-n-butyltin affects lipid biosynthetic process, in Bone Marrow, Mesenchymal Stem Cells (PMID 29787037)
- T 0070907 affects the reaction [di-n-butyltin affects lipid biosynthetic process], in Bone Marrow, Mesenchymal Stem Cells (PMID 29787037)
- di-n-butyltin results in increased microglial cell activation, in Microglia, Cell Line (PMID 24631921)
- 1,2-bis(2-aminophenoxy)ethane N,N,N',N'-tetraacetic acid acetoxymethyl ester inhibits the reaction [di-n-butyltin results in increased reactive oxygen species metabolic process], in Microglia, Cell Line (PMID 24631921)
- acetovanillone inhibits the reaction [di-n-butyltin results in increased reactive oxygen species metabolic process], in Microglia, Cell Line (PMID 24631921)
- di-n-butyltin results in increased reactive oxygen species metabolic process, in Microglia, Cell Line (PMID 24631921)
- di-n-butyltin results in increased superoxide anion generation, in Microglia, Cell Line (PMID 24631921)
